Pathway figure: Metabolic reprogramming of prematurely aged T cells in rheumatoid arthritis (RA)
Paper: Aging of the Immune System. Mechanisms and Therapeutic Targets. Cornelia M. Weyand, et al. Ann Am Thorac Soc. 2016 Dec;13(Suppl 5):S422-S428. PMC5291468, F2

Caption: Metabolic reprogramming of prematurely aged T cells in rheumatoid arthritis (RA). Glucose imported into the cell can either be broken down to generate ATP or be shunted into the pentose phosphate pathway (PPP) to generate reductive elements (NADPH). In RA T cells high activity of glucose-6-phosphate dehydrogenase (G6PD) and low activity of phosphofructokinase (PFK) result in excessive shunting of glucose, leaving the cell under reductive stress and impairing redox signaling. As a consequence, such cells insufficiently activate the cell cycle regulator ataxia telangiectasia mutated (ATM), which results in bypassing of the G2/M phase, hyperproliferation, and a bias toward proinflammatory effector functions. ROS = reactive oxygen species.
